Ddx4 (MGI:MGI:102670)
Organism: Mus musculus
Type: Gene Ontology causal activity model

Annotated activities:
- Ddx4 acts causally upstream of or within spermatogenesis (occurs in testis) [mutant phenotype: PMID 10766740]
- Ddx4 acts causally upstream of or within regulation of protein localization [mutant phenotype: PMID 17141210]
- Ddx4 acts causally upstream of or within male meiosis I (occurs in testis; occurs in male germ cell) [mutant phenotype: PMID 10766740]
- Ddx4 has protein binding; input Tdrd7 [physical interaction: PMID 17141210]
- Ddx4 has protein binding; input Ranbp9 [physical interaction: PMID 14648869]
Other statements:
- Ddx4 (located in chromatoid body (part of spermatid)) [direct assay: PMID 10781947]
- Ddx4 (located in chromatoid body) [sequence orthology: PMID 10781947]
- Ddx4 (located in cytoplasm (part of germ cell; part of primordial germ cell of gonad)) [direct assay: PMID 15789443]
- Ddx4 (located in cytoplasm (part of germ line cell; part of primordial germ cell of gonad)) [direct assay: PMID 15749075]
- Ddx4 (located in cytoplasm (part of oocyte)) [direct assay: PMID 10781947]
- Ddx4 (located in cytoplasm (part of spermatid)) [direct assay: PMID 10781947]
- Ddx4 (located in cytoplasm (part of spermatocyte)) [direct assay: PMID 10781947]
- Ddx4 (located in cytoplasm) [direct assay: PMID 12798292]
- Ddx4 (located in nucleus) [direct assay: PMID 12798292]
- Ddx4 (located in perinuclear region of cytoplasm (part of spermatid)) [direct assay: PMID 10781947]
- Ddx4 (located in perinuclear region of cytoplasm) [direct assay: PMID 21991325]
- Ddx4 (located in pi-body (part of spermatid)) [direct assay: PMID 22792342]
- Ddx4 (part of ribonucleoprotein complex (part of testis)) [direct assay: PMID 17141210]